Oxaziclomefone
KEGG compound C18571

[Properties]
- Formula: C20H19Cl2NO2
- Exact mass: 375.0793
- Mol weight: 376.27

[Classification]
- Pesticides > Pesticides > Herbicides > Others

[Cross-references]
- CAS: 153197-14-9
- PubChem: 124489245
- ChEBI: 81839
